Type: synthetic organic, approved drug

Targets:
- TRH1 receptor [Trhr] (antagonist, selective; pKi 4.8; rat; PMID 2566295)
- TRH1 receptor [Trhr] (antagonist, selective; pKi 4.7; mouse; PMID 2175902)

Ligand: chlordiazepoxide